Enzyme: myosin ATPase
EC 5.6.1.8
Class: Isomerases > Isomerases altering macromolecular conformation > Enzymes altering polypeptide conformation or assembly
Systematic name: ATP phosphohydrolase (actin-translocating)

Reaction:
- ATP + H2O + myosin bound to actin filament at position n = ADP + phosphate + myosin bound to actin filament at position n+1

Substrates:
- ATP; H2O; myosin bound to actin filament at position n

Products:
- ADP; phosphate; myosin bound to actin filament at position n+1

Comment:
- Proteins of the contractile apparatus of muscle and nonmuscle cells; myosin molecule consists of two heavy chains (about 200 kDa) and two pairs of light chains (15--27 kDa). The head region of the heavy chain contains actin- and ATP-binding sites. ATP hydrolysis provides energy for actomyosin contraction.

History:
- EC 5.6.1.8 created 1984 as EC 3.6.1.32, transferred 2000 to EC 3.6.4.1, transferred 2018 to EC 5.6.1.8

References:
- Rayment I. The structural basis of the myosin ATPase activity. J Biol Chem 271:15850-3 (1996) PMID:8663496
- Hasson T and Mooseker MS. Vertebrate unconventional myosins. J Biol Chem 271:16431-4 (1996) PMID:8690736
- Murphy CT and Spudich JA. The sequence of the myosin 50-20K loop affects Myosin's affinity for actin throughout the actin-myosin ATPase cycle and its maximum ATPase activity. Biochemistry 38:3785-92 (1999) PMID:10090768
